Pathway figure: Turmeric-derived extracellular vesicles loaded microneedle system attenuates rotator cuff degeneration by orchestrating energetic metabolism
Paper: PMC12718207
Candidate Homo sapiens genes, from OCR of the figure and alias matching: CAT, GPX4, FOXO3, SCX, NQO1
